CTP biosynthesis via salvage pathway in Salmonella heidelberg (strain SL476)

Class: Pyrimidine metabolism

Sub-pathway: CTP from cytidine
Step 1 of 3: Uridine kinase, gene udk (SeHA_C2349), UniProt B4T9T4, EC 2.7.1.48
  uridine + ATP = UMP + ADP + H(+) [RHEA:16825]
  cytidine + ATP = CMP + ADP + H(+) [RHEA:24674]
  Location: Cytoplasm
  Evidence for the pathway: by sequence model
